Operon: zraP
Organism: Escherichia coli K-12 MG1655
Source: RegulonDB 14.5
Location: 4201263-4201688, reverse strand
Promoter sequences: the transcription start is the capital letter

Genes in order:
1. zraP (b4002): signaling pathway modulator ZraP

Transcription units:
- zraP, from promoter zraPp (sigma54), start -24 from zraP, sequence gccagattacccgtcatatcagcgtttcatcgttggcacggaagatgcaatacccgaagtAagacaaccactggaggatta; activated by ZraR-phosphorylated. Unrated evidence, PMID 11243806, 21674266.
